compound 55 [PMID: 29889526]
Type: synthetic organic

Targets:
Plasmodium falciparum phosphatidylinositol 4-kinase beta (pIC50 7.0; plasmodium falciparum k1; Parasite lactate dehydrogenase (pLDH ) assay; PMID 29889526)
Plasmodium falciparum phosphatidylinositol 4-kinase beta (pIC50 7.2; plasmodium falciparum nf54; Parasite lactate dehydrogenase (pLDH ) assay; PMID 29889526)